EC 3.4.11.2: membrane alanyl aminopeptidase (BRENDA) (part 10 of 21)
Reaction: Release of an N-terminal amino acid, Xaa-/-Yaa- from a peptide, amide or arylamide. Xaa is preferably Ala, but may be most amino acids including Pro (slow action). When a terminal hydrophobic residue is followed by a prolyl residue, the two may be released as an intact Xaa-Pro dipeptide

Inhibitors (-) (continued):
- phebestin; Mus musculus, Sus scrofa, Homo sapiens [Bank 2007, Wang 2008, Mawrin 2009, Zhang 2008b, Mina-Osorio 2008]
- phebestin (IC50: 0.000015 mM, kidney enzyme); Homo sapiens [Lendeckel 2004]
- phebestin (frpm Streptomyces sp. strain MJ716-m3); Homo sapiens [Bauvois 2006]
- phebestin (natural competitive inhibitor from Streptomyces sp.); Homo sapiens [Xu 2005]
- phenyl [amino(phenyl)methyl]phosphonate; Sus scrofa [Grzywa 2010b]
- phenylalanine; Escherichia coli [McCaman 1982]
- phenylalanine (79% inhibition at 5 mM); Homo sapiens [Tokioka-Terao 1984]
- phenylalanine (Ki: 0.67 mM); Homo sapiens [McClellan 1980]
- phenylmethylsulfonyl fluoride (slight inhibition); Brucella melitensis [Contreras-Rodriguez 2006]
- Phenylmethylsulfonylfluoride (complete inhibition in the presence of 1 mM); Bos taurus [Migita 2006]
- phosphinopeptides; Sus scrofa [Luciani 1998]
- pinocembrin (13.3% inhibition at 0.03 mM); Homo sapiens [Morikawa 2008b]
- pinostrobin (10.5% inhibition at 0.03 mM); Homo sapiens [Morikawa 2008b]
- PIQ-22; Homo sapiens [Bauvois 2006]
- PMSF (4.5% inhibition at 1 mM); Homo sapiens [Kunii 2005]
- PMSF (complete inhibition at 1 mM); Bos taurus [Migita 2006]
- polycarbophil; Sus scrofa [Bernkop-Schnurch 2001]
- polycarbophil-cysteine conjugates (cysteine linked to polycarbophil by 1-ethyl-3-(3-dimethylaminopropyl) carbodiimide hydrochloride, strong inhibitor, protects leucine enkephalin against degradation by the enzyme); Sus scrofa [Bernkop-Schnurch 2001]
- Pro (at micromolar concentrations); Homo sapiens [Bauvois 2006]
- probestin; Sus scrofa, Homo sapiens [Wang 2008, Zhang 2008b, Mina-Osorio 2008]
- probestin (IC50: 0.000016 mM, kidney enzyme); Homo sapiens [Lendeckel 2004]
- probestin (IC50: 50 nM); Sus scrofa [Turner 2004]
- probestin (IC50: 74 microM); Bombyx mori [Hua 1998]
- probestin (from Streptomyces azureus strain MH663-2F6, competitive, modulates cell growth and maturation, overview); Homo sapiens [Bauvois 2006]
- probestin (isozyme APN4: IC50 is 0.074 mM, inhibits also isozyme APN1); Bombyx mori [Adang 2004]
- probestin (natural competitive inhibitor from Streptomyces sp., IC50: 0.00005 mM); Homo sapiens [Xu 2005]
- psammaplin A; Sus scrofa [Shim 2004]
- psammaplin A (from Psammaplysilla sp., Dysidea sp., and Throrectopsamma xana, non-competitive, modulates cell growth and maturation, overview); Homo sapiens [Bauvois 2006]
- psammaplin A (natural inhibitor isolated from a marine sponge, non-competitive, highly cytotoxic, IC50: 0.007-0.018 mM, overview); Homo sapiens [Xu 2005]
- pseudoglutamyl aminophosphinic peptides; Homo sapiens [Bauvois 2006]
- puromycin; Escherichia coli, Homo sapiens, Trypanosoma congolense [Yoshimoto 1988, Bauvois 2006, Mina-Osorio 2008, Pillay 2013]
- puromycin (25.8% residual activity in the presence of 1 mM; 74.2% inhibition at 1 mM); Bos taurus [Migita 2006]
- puromycin (34.1% inhibition at 0.05 mM); Cavia porcellus [Acartuerk 2001]
- puromycin (39.5% inhibition at 0.05 mM); Oryctolagus cuniculus [Acartuerk 2001]
- puromycin (41.5% inhibition at 0.05 mM); Rattus norvegicus [Acartuerk 2001]
- puromycin (67% inhibition at 0.1 mM); Homo sapiens [Huang 1997]
- puromycin (74.3% inhibition at 0.05 mM); Ovis aries [Acartuerk 2001]
- puromycin (78.1% inhibition at 0.05 mM); Homo sapiens [Acartuerk 2001]
- puromycin (93% inhibition at 1 mM); Homo sapiens [Lalu 1986]
- puromycin (IC50: 0.0031 mM, kidney enzyme); Homo sapiens [Lendeckel 2004]
- puromycin (Ki: 0.0125 mM); Homo sapiens [McClellan 1980]
- puromycin (Ki: 0.1 mM, low sensitivity to puromycin); Rattus norvegicus [Gros 1985]
- puromycin (natural inhibitor); Homo sapiens [Xu 2005]
- puromycin (strong inhibition); Gallus gallus [Jamadar 2003]
- puromycin (very weak inhibition); Sus scrofa [Turner 2004]
- quercetin (18.1% inhibition at 0.03 mM); Homo sapiens [Morikawa 2008a]
- quercetin 3-O-beta-D-glucopyranosyl-7-O-alpha-L-3'''-O-[(2S)-2-methylbutanoyl]-rhamnopyranoside (36.2% inhibition at 0.03 mM); Homo sapiens [Morikawa 2009]
- quercetin 3-O-glucoside (41.8% inhibition at 0.03 mM); Homo sapiens [Morikawa 2008a]
- quercetin-3-O-beta-D-glucopyranosyl-7-O-alpha-L-rhamnopyranoside (12.6% inhibition at 0.03 mM); Homo sapiens [Morikawa 2008a]
- ranatachykinin; Homo sapiens [Lendeckel 2004]
- RB101; Homo sapiens [Bauvois 2006]
- RB120; Homo sapiens [Bauvois 2006]
- RB129; Rattus norvegicus, Gallus gallus, Homo sapiens [Jardinaud 2004, Sihn 2006, Bauvois 2006]
- RB3014 (APN inhibitor, IC50: 30 nM); Gallus gallus [Sihn 2006]
- RB3014 (IC50: 0.000025 mM, kidney enzyme); Homo sapiens [Lendeckel 2004]
- RB38A; Homo sapiens [Bauvois 2006]
- S-carboxymethyl-L-cysteine (33% residual activity at 10 mM); Homo sapiens [Hausheer 2011]
- S-carboxymethyl-L-cysteinyl-glycine (57% residual activity at 10 mM); Homo sapiens [Hausheer 2011]
- S-carboxymethyl-L-glutathione (75% residual activity at 10 mM); Homo sapiens [Hausheer 2011]
- SCN- (4.2% residual activity in the presence of 1 mM); Bos taurus [Migita 2006]
- sinocrassoside A1 (31.4% inhibition at 0.03 mM); Homo sapiens [Morikawa 2008a]
- sinocrassoside A10 (28.7% inhibition at 0.03 mM); Homo sapiens [Morikawa 2008a]
- sinocrassoside A2 (35.7% inhibition at 0.03 mM); Homo sapiens [Morikawa 2008a]
- sinocrassoside A4 (26.9% inhibition at 0.03 mM); Homo sapiens [Morikawa 2008a]
- sinocrassoside A5 (21.7% inhibition at 0.03 mM); Homo sapiens [Morikawa 2008a]
- sinocrassoside A6 (16.4% inhibition at 0.03 mM); Homo sapiens [Morikawa 2008a]
- sinocrassoside A7 (23.7% inhibition at 0.03 mM); Homo sapiens [Morikawa 2008a]
- sinocrassoside A9 (19.9% inhibition at 0.03 mM); Homo sapiens [Morikawa 2008a]
- sinocrassoside B1 (33.9% inhibition at 0.03 mM); Homo sapiens [Morikawa 2008a]
- sinocrassoside B2 (39.4% inhibition at 0.03 mM); Homo sapiens [Morikawa 2008a]
- sinocrassoside B3 (36.2% inhibition at 0.03 mM); Homo sapiens [Morikawa 2008a]
- sinocrassoside B4 (32.1% inhibition at 0.03 mM); Homo sapiens [Morikawa 2008a]
- sinocrassoside B5 (28.3% inhibition at 0.03 mM); Homo sapiens [Morikawa 2008a]
- sinocrassoside C1 (12.4% inhibition at 0.03 mM); Homo sapiens [Morikawa 2008a]
- sinocrassoside D1 (35.1% inhibition at 0.03 mM); Homo sapiens [Morikawa 2008a]
- sinocrassoside D3 (23.2% inhibition at 0.03 mM); Homo sapiens [Morikawa 2008a]
- sitagliptin; Plasmodium falciparum [Krishnamoorthy 2013]
- SL-387 (i.e. AHPA-Val); Homo sapiens [Bauvois 2006]
- SO42- (14% residual activity in the presence of 1 mM); Bos taurus [Migita 2006]
- Substance P; Homo sapiens [Lendeckel 2004, Bauvois 2006]
- Substance P (competitive, high inhibition of keratinocyte growth); Homo sapiens [Gabrilovac 2004]
- substance P1-4; Homo sapiens [Lendeckel 2004]
- sulfate (86% inhibition at 1 M); Bos taurus [Migita 2006]
- tert-butyl bestatin (i.e. BE17, the BE15 derivative has a dual inhibitory effect on invasion and motility on tumor and endothelial cells); Homo sapiens [Saitoh 2006]
- tert-butyl N-[(2S)-3-amino-2-hydroxy-4-phenylbutanoyl]-L-leucinate; Homo sapiens [Zhang 2008b]
- Thiocyanide (95.8% inhibition at 1 M); Bos taurus [Migita 2006]
- tryptophan; Escherichia coli [McCaman 1982]
- tryptophan (63% inhibition at 5 mM); Homo sapiens [Tokioka-Terao 1984]
- tyrosine; Escherichia coli [McCaman 1982]
- tyrosine (59% inhibition at 2.25 mM); Homo sapiens [Tokioka-Terao 1984]
- ubenimex; Homo sapiens, Mus musculus [Tsukamoto 2008, Gong 2016]
- Zinc (1 mM, 1% resiudal activity); Rattus norvegicus [Shibata 2016]
- Zn2+; Lactococcus lactis, Rattus norvegicus, Escherichia coli, Homo sapiens [Exterkate 1992, Wojnarowska 1975, Yoshimoto 1988, Bauvois 2006]
- Zn2+ (1 mM, 36% residual activity); Streptomyces sp. [Hatanaka 2007]
- Zn2+ (1 mM, complete inhibition); Brucella melitensis [Contreras-Rodriguez 2006]
- Zn2+ (2.2% residual activity in the presence of 1 mM; 97.8% inhibition at 1 mM); Bos taurus [Migita 2006]
- Zn2+ (73% inhibition at 0.2 mM); Streptococcus salivarius [Midwinter R.G.; Pritchard 1994]
- Zn2+ (80% inhibition at 1 mM); Bombyx mori [Shitomi 2006]
- Zn2+ (96% inhibition at 1 mM); Homo sapiens [Huang 1997]
- Zn2+ (99% inhibition at 1 mM); Rattus norvegicus [Shibata 2016]
- Zn2+ (complete inhibition at 1 mM); Brucella melitensis [Contreras-Rodriguez 2003]
- Zn2+ (inhibits at concentrations above 0.1 mM); Bombyx mori [Hua 1998]
- Zn2+ (recombinant enzyme); Escherichia coli [Golich 2006]
- Zn2+ (slight inhibition); Rattus norvegicus [Gray 1977]
- Zn2+ (slight inhibition, as ferrocyanide, iodate, and phosphate, Ki value depends on solubility of the salt); Novosphingobium capsulatum [Byun 2001]

Ki:
- 0.00000014 mM for EDTA (pH 8, 37°C); Trypanosoma congolense [Pillay 2013]
- 0.0000003 mM for EDTA (pH 8, 37°C); Trypanosoma congolense [Pillay 2013]
- 0.0000024 mM for amastatin (pH 8, 37°C); Trypanosoma congolense [Pillay 2013]
- 0.0000034 mM for bestatin (pH 8, 37°C); Trypanosoma congolense [Pillay 2013]
- 0.0000077 mM for 2(S)-benzyl-3-[hydroxy(1'(R)-aminoethyl)phosphinyl]propanoyl-L-3-iodotyrosine (recombinant wild-type enzyme, pH 7.4, 35°C); Sus scrofa [Noble 2000]
- 0.0000086 mM for amastatin (pH 8, 37°C); Trypanosoma congolense [Pillay 2013]
- 0.000019 mM for probestin; Homo sapiens [Xu 2005]
- 0.00002 mM for amastatin (preincubation of the enzyme with the inhibitor); Sus scrofa [Turner 2004]
- 0.00002-0.03 mM for 3-amino-2-tetralone derivatives (not inhibitory or poor inhibitors to EC 3.4.11.7, EC 3.4.11.6, EC 3.4.11.1); Sus scrofa [Schalk 1994]
- 0.000036 mM for 2-[[(1-amino-4-phenylbutyl)hydroxyphosphinyl]methyl]-3-(4-hydroxyphenyl)propionic acid (pH 8.4, 25°C); Sus scrofa [Grembecka 2003]
- 0.000054 mM for 3-[(1-amino-3-phenylpropyl)(hydroxy)phosphoryl]-2-(4-hydroxybenzyl)propanoic acid (pH 7.5, 37°C); Neisseria meningitidis [Weglarz-Tomczak 2013]
- 0.000065 mM for (1-amino-2-[[(4-methoxyphenyl)methyl]amino]ethyl)phosphonic acid (pH not specified in the publication, temperature not specified in the publication); Homo sapiens [Weglarz-Tomczak 2016]
- 0.000152 mM for sitagliptin (pH and temperature not specified in the publication); Plasmodium falciparum [Krishnamoorthy 2013]
- 0.0002 mM for actinonin; Homo sapiens [Zhang 2008b]
- 0.000203 mM for 2(S)-benzyl-3-[hydroxy(1'(R)-aminoethyl)phosphinyl]propanoyl-L-3-iodotyrosine (pH 7.4, 35°C); Rattus norvegicus [Noble 2000]
- 0.00023 mM for leuhistin; Homo sapiens [Xu 2005]
- 0.000276 mM for 2-[[(1-amino-4-phenylbutyl)hydroxyphosphinyl]methyl]-3-phenylpropionic acid (pH 8.4, 25°C); Sus scrofa [Grembecka 2003]
- 0.000302 mM for 3-[(1-amino-3-phenylpropyl)(hydroxy)phosphoryl]-2-benzylpropanoic acid (pH 7.5, 37°C); Neisseria meningitidis [Weglarz-Tomczak 2013]
- 0.000341 mM for (1-amino-2-anilinoethyl)phosphonic acid (pH not specified in the publication, temperature not specified in the publication); Homo sapiens [Weglarz-Tomczak 2016]
- 0.00044 mM for Substance P; Homo sapiens [Lendeckel 2004]
- 0.00069 mM for [1-amino-2-(cyclohexylamino)ethyl]phosphonic acid (pH not specified in the publication, temperature not specified in the publication); Homo sapiens [Weglarz-Tomczak 2016]
- 0.00086 mM for D-Arg-L-Lys-[Hyp3, CpG5, D-Tic7, CpG8]des-Arg9-bradykinin; Oryctolagus cuniculus [Gera 2006]
- 0.00096 mM for L-Lys-L-Lys-[Hyp3, CpG5, D-Tic7, CpG8]des-Arg9-bradykinin; Oryctolagus cuniculus [Gera 2006]
- 0.001 mM for 2-[[(1-amino-4-phenylbutyl)hydroxyphosphinyl]methyl]-4-methylpentanoic acid (pH 8.4, 25°C); Sus scrofa [Grembecka 2003]
- 0.00102 mM for 2-[[(1-amino-3-methylbutyl)hydroxyphosphinyl]methyl]-4-methylpentanoic acid (pH 8.4, 25°C, 1:1 ratio of the 2 diastereomers); Sus scrofa [Grembecka 2003]
- 0.00126 mM for (1-amino-3-phenylpropyl)phosphonic acid (pH 7.5, 37°C); Neisseria meningitidis [Weglarz-Tomczak 2013]
- 0.00142 mM for 3-[(1-amino-3-methylbutyl)hydroxyphosphinyl]-propionic acid (pH 8.4, 25°C); Sus scrofa [Grembecka 2003]
- 0.00145 mM for (1-amino-3-phenylpropyl)phosphinic acid (pH 7.5, 37°C); Neisseria meningitidis [Weglarz-Tomczak 2013]
- 0.00146 mM for (1-amino-4-carbamimidamidobutyl)phosphonic acid (pH 7.5, 37°C); Neisseria meningitidis [Weglarz-Tomczak 2013]
- 0.0022 mM for D-Arg-L-Lys-[Hyp3, CpG5, D-Tic7, CpG8]des-Arg9-bradykinin; Homo sapiens [Gera 2006]
- 0.00233 mM for (1-amino-2-[[(4-methoxyphenyl)methyl]amino]ethyl)phosphonic acid (pH not specified in the publication, temperature not specified in the publication); Neisseria meningitidis serogroup B [Weglarz-Tomczak 2016]
- 0.00238 mM for [1-amino-2-(cyclohexylamino)ethyl]phosphonic acid (pH not specified in the publication, temperature not specified in the publication); Neisseria meningitidis serogroup B [Weglarz-Tomczak 2016]
- 0.00251 mM for N-[[(1-amino-3-phenylpropyl)(hydroxy)phosphoryl]methy]tyrosine (pH 7.5, 37°C); Neisseria meningitidis [Weglarz-Tomczak 2013]
- 0.0035 mM for N-hydroxy-2-(naphthalen-2-ylsulfanyl)-acetamide; Homo sapiens [Zhang 2008b]
- 0.0035 mM for N-hydroxy-2-(naphthalene-2-ylsulfanyl)-acetamide; Bos taurus [Lee 2005]
- 0.00369 mM for (1-amino-5-phenylpentyl)phosphonic acid; Homo sapiens [Zhang 2008b]
- 0.004 mM for 3-amino-1,2,3,4-tetrahydronaphthalene-2-carbohydroxamic acid; Sus scrofa [Albrecht 2006]
- 0.004 mM for bestatin; Rattus norvegicus [Gros 1985]
- 0.004 mM for isothiochroman-3-one; Sus scrofa [Albrecht 2006]
- 0.00487 mM for L-Lys-L-Lys-[Hyp3, CpG5, D-Tic7, CpG8]des-Arg9-bradykinin; Homo sapiens [Gera 2006]
- 0.00794 mM for alprazolam (pH and temperature not specified in the publication); Plasmodium falciparum [Krishnamoorthy 2013]
- 0.0094 mM for bradykinin; Homo sapiens [Lendeckel 2004]
- 0.0125 mM for amastatin; Cavia porcellus [Shang 2008a]
- 0.0125 mM for puromycin; Homo sapiens [McClellan 1980]
- 0.0133 mM for ergotamine (pH and temperature not specified in the publication); Plasmodium falciparum [Krishnamoorthy 2013]
- 0.014 mM for beta-amino-alpha-hydroxyl-phenyl butanic acid-valine; Cavia porcellus [Shang 2008a]
- 0.015 mM for psammaplin A (pH 7.4, 37°C); Sus scrofa [Shim 2004]
- 0.0166 mM for (1-amino-2-anilinoethyl)phosphonic acid (pH not specified in the publication, temperature not specified in the publication); Neisseria meningitidis serogroup B [Weglarz-Tomczak 2016]
- 0.0185 mM for (1-amino-3-cyclopentylpropyl)phosphonic acid; Homo sapiens [Zhang 2008b]
- 0.02278 mM for dihydroergotamine (pH and temperature not specified in the publication); Plasmodium falciparum [Krishnamoorthy 2013]
- 0.0237 mM for [1-amino-3-(4-hydroxyphenyl)propyl]phosphonic acid; Homo sapiens [Zhang 2008b]
- 0.02724 mM for 4,7-dimethyl-1,10 phenanthroline (pH and temperature not specified in the publication); Plasmodium falciparum [Krishnamoorthy 2013]
- 0.034 mM for 1,10-phenanthroline (pH 8, 37°C); Trypanosoma congolense [Pillay 2013]
- 0.0369 mM for (1-amino-3-phenylbutyl)phosphonic acid; Homo sapiens [Zhang 2008b]
- 0.0371 mM for (1-amino-3-cyclohexylpropyl)phosphonic acid; Homo sapiens [Zhang 2008b]
- 0.0416 mM for (1-amino-4-cyclohexylbutyl)phosphonic acid; Homo sapiens [Zhang 2008b]
- 0.0477 mM for (1-amino-2-cyclopentylethyl)phosphonic acid; Homo sapiens [Zhang 2008b]
- 0.048 mM for 1,10-phenanthroline (pH 8, 37°C); Trypanosoma congolense [Pillay 2013]
- 0.0547 mM for (1-amino-2-cyclohexylethyl)phosphonic acid; Homo sapiens [Zhang 2008b]
- 0.055 mM for 3-amino-3,4-dihydro-1H-naphthalen-2-one O-(4-phenylbutyl)oxime; Sus scrofa [Albrecht 2006]
- 0.067 mM for 1,10-phenanthroline; Homo sapiens [McClellan 1980]
- 0.077 mM for 9-(4-hydroxyphenyl)-1,10-phenanthroline (pH and temperature not specified in the publication); Plasmodium falciparum [Krishnamoorthy 2013]
- 0.0774 mM for [amino(cyclobutyl)methyl]phosphonic acid; Homo sapiens [Zhang 2008b]
- 0.08 mM for 3-amino-3,4-dihydro-1H-naphthalen-2-one O-(5-phenylpentyl)oxime; Sus scrofa [Albrecht 2006]
- 0.088 mM for camptothecin (pH and temperature not specified in the publication); Plasmodium falciparum [Krishnamoorthy 2013]
- 0.0988 mM for bestatin (pH and temperature not specified in the publication); Plasmodium falciparum [Krishnamoorthy 2013]
- 0.11 mM for 3-amino-3,4-dihydro-1H-naphthalen-2-one O-(3-phenylpropyl)oxime; Sus scrofa [Albrecht 2006]
- 0.116 mM for puromycin (pH 8, 37°C); Trypanosoma congolense [Pillay 2013]
- 0.13 mM for 3-amino-3,4-dihydro-1H-naphthalen-2-one O-methyloxime; Sus scrofa [Albrecht 2006]
- 0.161 mM for [amino(cyclohexyl)methyl]phosphonic acid; Homo sapiens [Zhang 2008b]
- 0.168 mM for [amino[4-(1-methylethyl)phenyl]methyl]phosphonic acid; Homo sapiens [Zhang 2008b]
- 0.169 mM for morphiceptin; Homo sapiens [Lendeckel 2004]
- 0.178 mM for [amino(cyclopropyl)methyl]phosphonic acid; Homo sapiens [Zhang 2008b]
- 0.26 mM for 3-amino-3,4-dihydro-1H-naphthalen-2-one O-(2-phenylethyl)oxime; Sus scrofa [Albrecht 2006]
- 0.447 mM for puromycin (pH 8, 37°C); Trypanosoma congolense [Pillay 2013]
- 0.67 mM for phenylalanine; Homo sapiens [McClellan 1980]
- 4.61 mM for Methicillin; Homo sapiens [McClellan 1980]

IC50:
- 0.0000009 mM for methyl (4R)-4-([(2E)-3-(3,4-dihydroxyphenyl)prop-2-enoyl]amino)-1-[(3,4,5-trimethoxyphenyl)carbonyl]-L-prolinate (IC50: 0.9 nM); Homo sapiens [Xu 2005]
- 0.0000009 mM for methyl (4R)-4-[[(2E)-3-(3,4-dihydroxyphenyl)prop-2-enoyl]amino]-1-[(3,4,5-trimethoxyphenyl)carbonyl]-L-prolinate; Homo sapiens [Zhang 2008b]
- 0.0000015 mM for N-[(2S)-3-([(1R)-1-amino-2-phenylethyl](hydroxy)phosphoryl)-2-benzylpropanoyl]phenylalanine (IC50: 1.5 nM); Homo sapiens [Xu 2005]
- 0.0000019 mM for N-[(2S)-3-([(1R)-1-aminoethyl](hydroxy)phosphoryl)-2-(4-bromobenzyl)propanoyl]-L-alanine (IC50: 1.9 nM); Homo sapiens [Xu 2005]
- 0.0000021 mM for (4R)-4-([(2E)-3-(3,4-dimethoxyphenyl)prop-2-enoyl]amino)-N-hydroxy-1-[(3,4,5-trimethoxyphenyl)carbonyl]-L-prolinamide (IC50: 2.1 nM); Homo sapiens [Xu 2005]
- 0.0000021 mM for (4R)-4-[[(2E)-3-(3,4-dimethoxyphenyl)prop-2-enoyl]amino]-N-hydroxy-1-[(3,4,5-trimethoxyphenyl)carbonyl]-L-prolinamide; Homo sapiens [Zhang 2008b]
- 0.0000023 mM for N-[(2S)-2-(([(1R)-1-amino-2-phenylethyl](hydroxy)phosphoryl)methyl)-4-methylpentanoyl]-L-phenylalanine (IC50: 2.3 nM); Homo sapiens [Xu 2005]
- 0.0000029 mM for N-[(2S)-3-([(1R)-1-aminoethyl](hydroxy)phosphoryl)-2-(biphenyl-4-ylmethyl)propanoyl]alanine (IC50: 2.9 nM); Homo sapiens [Xu 2005]
- 0.0000042 mM for N-[(2S)-3-([(R)-amino(phenyl)methyl](hydroxy)phosphoryl)-2-benzylpropanoyl]-L-phenylalanine (IC50: 4.2 nM); Homo sapiens [Xu 2005]
- 0.0000048 mM for N-[(2S)-3-([(R)-amino(phenyl)methyl](hydroxy)phosphoryl)-2-(biphenyl-4-ylmethyl)propanoyl]-L-alanine (IC50: 4.8 nM); Homo sapiens [Xu 2005]
- 0.0000049 mM for N-[(2S)-3-([(R)-amino(phenyl)methyl](hydroxy)phosphoryl)-2-(biphenyl-4-ylmethyl)propanoyl]-L-serine (IC50: 4.9 nM); Homo sapiens [Xu 2005]
- 0.0000053 mM for N-[(2S)-3-([(1R)-1-amino-2-phenylethyl](hydroxy)phosphoryl)-2-(biphenyl-4-ylmethyl)propanoyl]-L-alanine (IC50: 5.3 nM); Homo sapiens [Xu 2005]
- 0.0000077 mM for (4R)-4-(hexanoylamino)-N-hydroxy-1-[(3,4,5-trimethoxyphenyl)carbonyl]-L-prolinamide; Homo sapiens [Zhang 2008b]
- 0.0000077 mM for (4R)-4-(hexanoylamino)-N-hydroxy-1-[(3,4,5-trimethoxyphenyl)carbonyl]-L-prolinamide (IC50: 7.7 nM); Homo sapiens [Xu 2005]
- 0.0000102 mM for N-[(2S)-3-([(R)-amino(phenyl)methyl](hydroxy)phosphoryl)-2-(biphenyl-4-ylmethyl)propanoyl]-L-threonine (IC50: 10.2 nM); Homo sapiens [Xu 2005]
- 0.000011 mM for 2-amino-4-(methylsulfanyl)butane-1-thiol (IC50: 11 nM); Homo sapiens [Xu 2005]
- 0.000015 mM for phebestin (IC50: 0.000015 mM, kidney enzyme); Homo sapiens [Lendeckel 2004]
- 0.000016 mM for probestin (IC50: 0.000016 mM, kidney enzyme); Homo sapiens [Lendeckel 2004]
- 0.00002 mM for 2-amino-1,4-dihydrophenanthren-3(2H)-one hydrochloride; Homo sapiens [Zhang 2008b]
- 0.00002 mM for 2-amino-3-(methylsulfanyl)propane-1-thiol (IC50: 20 nM); Homo sapiens [Xu 2005]
- 0.00002 mM for 2-amino-4-(methylsulfinyl)butane-1-thiol (IC50: 20 nM); Homo sapiens [Xu 2005]
- 0.000021 mM for 2-amino-3-(methylsulfinyl)propane-1-thiol (IC50: 21 nM); Homo sapiens [Xu 2005]
- 0.000022 mM for 2-amino-4-methylpentane-1-thiol (IC50: 22 nM); Homo sapiens [Xu 2005]
- 0.000025 mM for 2-amino-2-phenylethanethiol (IC50: 25 nM); Homo sapiens [Xu 2005]
- 0.000025 mM for RB3014 (IC50: 0.000025 mM, kidney enzyme); Homo sapiens [Lendeckel 2004]
- 0.00003 mM for 2-amino-3-phenylpropane-1-thiol (IC50: 30 nM); Homo sapiens [Xu 2005]
- 0.00003 mM for RB3014 (APN inhibitor, IC50: 30 nM); Gallus gallus [Sihn 2006]
- 0.0000328 mM for N-[(2S)-3-([(R)-amino(phenyl)methyl](hydroxy)phosphoryl)-2-(biphenyl-4-ylmethyl)propanoyl]glycine (IC50: 32.8 nM); Homo sapiens [Xu 2005]
- 0.00004 mM for 2-amino-3-(tert-butylsulfanyl)propane-1-thiol (IC50: 40 nM); Homo sapiens [Xu 2005]
- 0.000045 mM for 2-amino-3-cyclohexylpropane-1-thiol (IC50: 45 nM); Homo sapiens [Xu 2005]
- 0.000045 mM for 4-(2-amino-3-sulfanylpropyl)phenol (IC50: 45 nM); Homo sapiens [Xu 2005]
- 0.00005 mM for (1S)-2-phenyl-1-(4,4,5,5-tetramethyl-1,3,2-dioxaborolan-2-yl)ethanaminium acetate (IC50: 50 nM); Homo sapiens [Xu 2005]
- 0.00005 mM for probestin; Homo sapiens [Zhang 2008b]
- 0.00005 mM for probestin (IC50: 50 nM); Sus scrofa [Turner 2004]
- 0.00005 mM for probestin (natural competitive inhibitor from Streptomyces sp., IC50: 0.00005 mM); Homo sapiens [Xu 2005]
- 0.000056 mM for 2-amino-3-(benzyloxy)propane-1-thiol (IC50: 56 nM); Homo sapiens [Xu 2005]
- 0.00006 mM for alpha1-amino-3-phenylpropyl(alpha2-hydroxy-3-phenylpropyl)phosphinic acid (at 37°C in 100 mM Tris-HCl, pH 7.5); Homo sapiens [Grzywa 2010a]
- 0.00007 mM for (1S)-1-(4,4,5,5-tetramethyl-1,3,2-dioxaborolan-2-yl)ethanaminium acetate (IC50: 70 nM); Homo sapiens [Xu 2005]
- 0.00007 mM for 3-[(1-amino-3-phenylpropyl)(hydroxy)phosphoryl]-2-(4-hydroxybenzyl)propanoic acid (pH 7.5, 37°C); Neisseria meningitidis [Weglarz-Tomczak 2013]
- 0.000074 mM for (1S)-3-methyl-1-(4,4,5,5-tetramethyl-1,3,2-dioxaborolan-2-yl)butan-1-aminium acetate (IC50: 74 nM); Homo sapiens [Xu 2005]
- 0.000075 mM for actinonin (IC50: 0.000075 mM, kidney enzyme); Homo sapiens [Lendeckel 2004]
- 0.00008 mM for 3-amino-1-(2-phenylethyl)-3,4-dihydronaphthalen-2(1H)-one hydrochloride; Homo sapiens [Zhang 2008b]
- 0.000145 mM for 1-aminoethyl(benzylcarbamothioyl)phosphinic acid (at 37°C in 100 mM Tris-HCl, pH 7.5); Rattus norvegicus [Grzywa 2010a]
- 0.0002 mM for actinonin (natural competitive inhibitor, IC50: 0.0002 mM); Homo sapiens [Xu 2005]
- 0.00021 mM for (1-aminopentyl)(1-hydroxy-3-phenylpropyl)phosphinic acid (at 37°C in 100 mM Tris-HCl, pH 7.5); Sus scrofa [Grzywa 2010a]
- 0.00022 mM for (1-aminopentyl)(1-hydroxy-2-phenylpropyl)phosphinic acid (at 37°C in 100 mM Tris-HCl, pH 7.5); Sus scrofa [Grzywa 2010a]
- 0.00022 mM for (1-aminopentyl)(1-hydroxy-3-phenylpropyl)phosphinic acid (at 37°C in 100 mM Tris-HCl, pH 7.5); Homo sapiens [Grzywa 2010a]
- 0.00022 mM for alpha1-amino-3-phenylpropyl(alpha2-hydroxy-3-phenylpropyl)phosphinic acid (at 37°C in 100 mM Tris-HCl, pH 7.5); Sus scrofa [Grzywa 2010a]
- 0.00024 mM for [amino(phenyl)methyl](1-hydroxy-3-phenylpropyl)phosphinic acid; Homo sapiens [Zhang 2008b]
- 0.00024 mM for [amino(phenyl)methyl](1-hydroxy-3-phenylpropyl)phosphinic acid (at 37°C in 100 mM Tris-HCl, pH 7.5); Sus scrofa [Grzywa 2010a]
- 0.00025 mM for (1-amino-2-methylpropyl)(1-hydroxy-3-phenylpropyl)phosphinic acid (at 37°C in 100 mM Tris-HCl, pH 7.5); Homo sapiens [Grzywa 2010a]
- 0.00025 mM for 1-aminohexyl(4-methoxyphenethylcarbamothioyl)phosphinic acid (in sodium phosphate buffer (pH 7.2), at 25°C); Sus scrofa [Grzywa 2008]
- 0.00025 mM for 1-aminopentyl(4-methoxybenzylcarbamothioyl)phosphinic acid; Homo sapiens [Zhang 2008b]
- 0.00025 mM for 1-aminopentyl(phenethylcarbamothioyl)phosphinic acid (at 37°C in 100 mM Tris-HCl, pH 7.5); Sus scrofa [Grzywa 2010a]
- 0.00029 mM for PAQ-22 (IC50: 0.00029 mM, kidney enzyme); Homo sapiens [Lendeckel 2004]
- 0.00035 mM for ethyl D-cysteinate (strong, competitive inhibition, IC50: 350 nM); Homo sapiens [Xu 2005]
- 0.00036 mM for 1-aminopentyl(3-(methylthio)propylcarbamothioyl)phosphinic acid (at 37°C in 100 mM Tris-HCl, pH 7.5); Sus scrofa [Grzywa 2010a]
- 0.00038 mM for 1-amino-3-phenylpropyl(4-methoxybenzylcarbamothioyl)phosphinic acid; Homo sapiens [Zhang 2008b]

References:
[Luciani 1998] Luciani, N.; Marie-Claire, C.; Ruffet, E.; Beaumont, A.; Roques, B.P.; Fournie-Zaluski, M.C. Characterization of Glu350 as a critical residue involved in the N-terminal amine binding site of aminopeptidase N (EC 3.4.11.2): insights into its mechanism of action (1998), Biochemistry, 37, 686-692.
[Schalk 1994] Schalk, C.; d'Orchymont, H.; Jauch, M.F.; Tarnus, C. 3-Amino-2-tetralone derivatives: novel potent and selective inhibitors of aminopeptidase-M (EC 3.4.11.2) (1994), Arch. Biochem. Biophys., 311, 42-46.
[Lalu 1986] Lalu, K.; Lampelo, S.; Vanha-Perttula, T. Characterization of three aminopeptidases purified from maternal serum (1986), Biochim. Biophys. Acta, 873, 190-197.
[Exterkate 1992] Exterkate, F.A.; De Jong.M.; De Veer G.J.C.M.; Baankreis, R. Location and characterization of aminopeptidase N in Lactococcus lactis subsp. cremoris HP (1992), Appl. Microbiol. Biotechnol., 37, 46-54.
[Gros 1985] Gros, C.; Giros, B.; Schwartz, J.C. Identification of aminopeptidase M as an enkephalin-inactivating enzyme in rat cerebral membranes (1985), Biochemistry, 24, 2179-2185.
[Midwinter R.G.; Pritchard 1994] Midwinter R.G.; Pritchard, G.G. Aminopeptidase N from Streptococcus salivarius subsp. thermophilus NCDO 573: purification and properties (1994), J. Appl. Bacteriol., 77, 288-295.
[Huang 1997] Huang, K.; Takahara, S.; Kinouchi, T.; Takeyama, M.; Ishida, T.; Ueyama, H.; Nishi, K.; Ohkubo, I. Alanyl aminopeptidase from human seminal plasma: purification, characterization, and immunohistochemical localization in the male genital tract (1997), J. Biochem., 122, 779-787.
[McClellan 1980] McClellan, J.B.; Garner, C.W. Purification and properties of human intestine alanine aminopeptidase (1980), Biochim. Biophys. Acta, 613, 160-167.
[Hua 1998] Hua, G.; Tsukamoto, K.; Taguchi, R.; Tomita, M.; Miyajima, S.; Ikezawa, H. Characterization of aminopeptidase N from the brush border membrane of the larvae midgut of silkworm, Bombyx mori as a zinc enzyme [published erratum appears in Biochim Biophys Acta 1998 Sep 8;1387(1-2):486 (1998), Biochim. Biophys. Acta, 1383, 301-310.
[Gray 1977] Gray, G.M.; Santiago, N.A. Intestinal surface amino-oligopeptidases. I. Isolation of two weight isomers and their subunits from rat brush border (1977), J. Biol. Chem., 252, 4922-4928.
[Tokioka-Terao 1984] Tokioka-Terao, M.; Hiwada, K.; Kokubu, T. Purification and characterization of aminopeptidase N from human plasma (1984), Enzyme, 32, 65-75.
[Wojnarowska 1975] Wojnarowska, F.; Gray, G.M. Intestinal surface peptide hydrolases: identification and characterization of three enzymes from rat brush border (1975), Biochim. Biophys. Acta, 403, 147-160.
[Yoshimoto 1988] Yoshimoto, T.; Tamesa, Y.; Gushi, K.; Murayama, N.; Tsuru, D. An aminopeptidase N from Escherichia coli HB1010: Purification and demonstration that the enzyme possesses arylamidase and peptidase activities (1988), Agric. Biol. Chem., 52, 217-225.
[McCaman 1982] McCaman, M.T.; Villarejo, M.R. Structured and catalytic properties of peptidase N from Escherichia coli K-12 (1982), Arch. Biochem. Biophys., 213, 384-394.
[Noble 2000] Noble, F.; Luciani, N.; Da Nacimento, S.; Lai-Kuen, R.; Bischoff, L.; Chen, H.; Fournie-Zaluski, M.C.; Roques, B.P. Binding propeties of a highly potent and selecive iodinated aminopeptidase N inhibitor appropriate for radioautography (2000), FEBS Lett., 467, 81-86.
[Contreras-Rodriguez 2003] Contreras-Rodriguez, A.; Ramirez-Zavala, B.; Contreras, A.; Schurig, G.G.; Sriranganathan, N.; Lopez-Merino, A. Purification and characterization of an immunogenic aminopeptidase of Brucella melitensis (2003), Infect. Immun., 71, 5238-5244.
[Byun 2001] Byun, T; Tang, M.; Sloma, A.; Brown, K.M.; Marumoto, C.; Fujii, M.; Blinkovsky, A.M. Aminopeptidase from Sphingomonas capsulata (2001), J. Biol. Chem., 276, 17902-17907.
[Grembecka 2003] Grembecka, J.; Mucha, A.; Cierpicki, T.; Kafarski, P. The most potent organophosphorus inhibitors of leucine aminopeptidase. Structure-based design, chemistry, and activity (2003), J. Med. Chem., 46, 2641-2655.
[Acartuerk 2001] Acartuerk, F.; Parlatan, Z.I.; Saracoglu, O.F. Comparison of vaginal aminopeptidase enzymatic activities in various animals and in humans (2001), J. Pharm. Pharmacol., 53, 1499-1504.
[Bernkop-Schnurch 2001] Bernkop-Schnurch, A.; Zarti, H.; Walker, G.F. Thiolation of polycarbophil enhances its inhibition of intestinal brush border membrane bound aminopeptidase N (2001), J. Pharm. Sci., 90, 1907-1914.
[Lendeckel 2004] Lendeckel, U.; Bukowska, A.; Laettig, J.H.; Brandt, W. Alanyl-aminopeptidases in human T cells. Structures and functions (2004), Aminopeptidases in Biology and Disease (Hooper, N. M. ; Lendechel, U. , eds. ), 2, 201-227.
[Jardinaud 2004] Jardinaud, F.; Banisadr, G.; Noble, F.; Melik-Parsadaniantz, S.; Chen, H.; Dugave, C.; Laplace, H.; Rostene, W.; Fournie-Zaluski, M.C.; Roques, B.P.; Popovici, T. Ontogenic and adult whole body distribution of aminopeptidase N in rat investigated by in vitro autoradiography (2004), Biochimie, 86, 105-113.
[Saitoh 2006] Saitoh, Y.; Koizumi, K.; Minami, T.; Sekine, K.; Sakurai, H.; Saiki, I. A derivative of aminopeptidase inhibitor (BE15) has a dual inhibitory effect of invasion and motility on tumor and endothelial cells (2006), Biol. Pharm. Bull., 29, 709-712.
[Lee 2005] Lee, J.; Shim, J.S.; Jung, S.A.; Lee, S.T.; Kwon, H.J. N-hydroxy-2-(naphthalene-2-ylsulfanyl)-acetamide, a novel hydroxamic acid-based inhibitor of aminopeptidase N and its anti-angiogenic activity (2005), Bioorg. Med. Chem. Lett., 15, 181-183.
[Migita 2006] Migita, K.; Nishimura, T. Purification and characterization of a Cl--activated aminopeptidase from bovine skeletal muscle (2006), Biosci. Biotechnol. Biochem., 70, 1110-1117.
[Shim 2004] Shim, J.S.; Lee, H.S.; Shin, J.; Kwon, H.J. Psammaplin A, a marine natural product, inhibits aminopeptidase N and suppresses angiogenesis in vitro (2004), Cancer Lett., 203, 163-169.
[Xu 2005] Xu, W.; Li, Q. Progress in the development of aminopeptidase N (APN/CD13) inhibitors (2005), Curr. Med. Chem., 5, 281-301.
[Sihn 2006] Sihn, G.; Savary, K.; Michaud, A.; Fournie-Zaluski, M.C.; Roques, B.P.; Corvol, P.; Gasc, J.M. Aminopeptidase N during the ontogeny of the chick (2006), Differentiation, 74, 119-128.
[Turner 2004] Turner, A.J. Membrane alanyl aminopeptidase (2004), Handbook of Proteolytic Enzymes (Barrett, J. ; Rawlings, N. D. ; Woessner, J. F. , eds. ), 1, 289-294.
[Adang 2004] Adang, M.J. Insect aminopeptidase N (2004), Handbook of Proteolytic Enzymes (Barrett, J. ; Rawlings, N. D. ; Woessner, J. F. , eds. ), 1, 296-299.
[Gabrilovac 2004] Gabrilovac, J.; Cupic, B.; Breljak, D.; Zekusic, M.; Boranic, M. Expression of CD13/aminopeptidase N and CD10/neutral endopeptidase on cultured human keratinocytes (2004), Immunol. Lett., 91, 39-47.
[Shitomi 2006] Shitomi, Y.; Hayakawa, T.; Hossain, D.M.; Higuchi, M.; Miyamoto, K.; Nakanishi, K.; Sato, R.; Hori, H. A novel 96-kDa aminopeptidase localized on epithelial cell membranes of Bombyx mori midgut, which binds to Cry1Ac toxin of Bacillus thuringiensis (2006), J. Biochem., 139, 223-233.
[Jamadar 2003] Jamadar, V.K.; Jamdar, S.N.; Dandekar, S.P.; Harikumar, P. Purification and characterization of aminopeptidase from chicken intestine (2003), J. Food Sci., 68, 438-443.
[Kunii 2005] Kunii, R.; Nemoto, E.; Kanaya, S.; Tsubahara, T.; Shimauchi, H. Expression of CD13/aminopeptidase N on human gingival fibroblasts and up-regulation upon stimulation with interleukin-4 and interleukin-13 (2005), J. Periodontal Res., 40, 138-146.
[Bauvois 2006] Bauvois, B.; Dauzonne, D. Aminopeptidase-N/CD13 (EC 3.4.11.2) inhibitors: chemistry, biological evaluations, and therapeutic prospects (2006), Med. Res. Rev., 26, 88-130.
[Golich 2006] Golich, F.C.; Han, M.; Crowder, M.W. Over-expression, purification, and characterization of aminopeptidase N from Escherichia coli (2006), Protein Expr. Purif., 47, 634-639.
[Albrecht 2006] Albrecht, S.; Defoin, A.; Salomon, E.; Tarnus, C.; Wetterholm, A.; Haeggstroem, J.Z. Synthesis and structure activity relationships of novel non-peptidic metallo-aminopeptidase inhibitors (2006), Bioorg. Med. Chem., 14, 7241-7257.
[Bank 2007] Bank, U.; Tadje, J.; Taeger, M.; Wolke, C.; Bukowska, A.; Ittenson, A.; Reinhold, D.; Helmuth, M.; Ansorge, S.; Shakespeare, A.; Vieth, M.; Malfertheiner, P.; Naumann, M.; Lendeckel, U. Inhibition of alanyl-aminopeptidase on CD4+CD25+ regulatory T-cells enhances expression of FoxP3 and TGF-beta1 and ameliorates acute colitis in mice (2007), Int. J. Mol. Med., 20, 483-492.
[Hatanaka 2007] Hatanaka, T.; Arima, J.; Uraji, M.; Uesugi, Y.; Iwabuchi, M. Characterization, cloning, sequencing, and expression of an aminopeptidase N from Streptomyces sp. TH-4 (2007), Appl. Microbiol. Biotechnol., 74, 347-356.
[Tsukamoto 2008] Tsukamoto, H.; Shibata, K.; Kajiyama, H.; Terauchi, M.; Nawa, A.; Kikkawa, F. Aminopeptidase N (APN)/CD13 inhibitor, Ubenimex, enhances radiation sensitivity in human cervical cancer (2008), BMC Cancer, 8, 74.
[Contreras-Rodriguez 2006] Contreras-Rodriguez, A.; Seleem, M.N.; Schurig, G.G.; Sriranganathan, N.; Boyle, S.M.; Lopez-Merino, A. Cloning, expression and characterization of immunogenic aminopeptidase N from Brucella melitensis (2006), FEMS Immunol. Med. Microbiol., 48, 252-256.
[Shang 2008a] Shang, L.; Maeda, T.; Xu, W.; Kishioka, S. Evaluation of a novel aminopeptidase N inhibitor, in vitro, using two assay systems (2008), J. Enzyme Inhib. Med. Chem., 23, 198-205.
[Gera 2006] Gera, L.; Fortin, J.; Adam, A.; Stewart, J.M.; Marceau, F. Discovery of a dual-function peptide that combines aminopeptidase N inhibition and kinin B1 receptor antagonism (2006), J. Pharmacol. Exp. Ther., 317, 300-308.
[Grzywa 2008] Grzywa, R.; Oleksyszyn, J. First synthesis of alpha-aminoalkyl-(N-substituted)thiocarbamoyl-phosphinates: inhibitors of aminopeptidase N (APN/CD13) with the new zinc-binding group (2008), Bioorg. Med. Chem. Lett., 18, 3734-3736.
[Wang 2008] Wang, Q.; Chen, M.; Zhu, H.; Zhang, J.; Fang, H.; Wang, B.; Xu, W. Design, synthesis, and QSAR studies of novel lysine derives as amino-peptidase N/CD13 inhibitors (2008), Bioorg. Med. Chem., 16, 5473-5481.
[Mawrin 2009] Mawrin, C.; Wolke, C.; Haase, D.; Krueger, S.; Firsching, R.; Keilhoff, G.; Paulus, W.; Gutmann, D.H.; Lal, A.; Lendeckel, U. Reduced activity of CD13/aminopeptidase N (APN) in aggressive meningiomas is associated with increased levels of SPARC (2009), Brain Pathol., 20, 200-210.
[Morikawa 2009] Morikawa, T.; Xie, H.; Wang, T.; Matsuda, H.; Yoshikawa, M. Acylated flavonol bisdesmosides, sinocrassosides A3-A7 and B3, with aminopeptidase N inhibitory activity from Sinocrassula indica (2009), Chem. Biodivers., 6, 411-420.
[Morikawa 2008a] Morikawa, T.; Xie, H.; Wang, T.; Matsuda, H.; Yoshikawa, M. Bioactive constituents from Chinese natural medicines. XXXII. aminopeptidase N and aldose reductase inhibitors from Sinocrassula indica: structures of sinocrassosides B4, B5, C1, and D1-D3 (2008), Chem. Pharm. Bull., 56, 1438-1444.
[Morikawa 2008b] Morikawa, T.; Funakoshi, K.; Ninomiya, K.; Yasuda, D.; Miyagawa, K.; Matsuda, H.; Yoshikawa, M. Medicinal foodstuffs. XXXIV. Structures of new prenylchalcones and prenylflavanones with TNF-alpha and aminopeptidase N inhibitory activities from Boesenbergia rotunda (2008), Chem. Pharm. Bull., 56, 956-962.
[Zhang 2008b] Zhang, X.; Xu, W. Aminopeptidase N (APN/CD13) as a target for anti-cancer agent design (2008), Curr. Med. Chem., 15, 2850-2865.
[Mina-Osorio 2008] Mina-Osorio, P. The moonlighting enzyme CD13: old and new functions to target (2008), Trends Mol. Med., 14, 361-371.
[Grzywa 2010a] Grzywa, R.; Oleksyszyn, J.; Salvesen, G.S.; Drag, M. Identification of very potent inhibitor of human aminopeptidase N (CD13) (2010), Bioorg. Med. Chem. Lett., 20, 2497-2499.
[Grzywa 2010b] Grzywa, R.; Sokol, A.M.; Sienczyk, M.; Radziszewicz, M.; Kosciolek, B.; Carty, M.P.; Oleksyszyn, J. New aromatic monoesters of alpha-aminoaralkylphosphonic acids as inhibitors of aminopeptidase N/CD13 (2010), Bioorg. Med. Chem., 18, 2930-2936.
[Hausheer 2011] Hausheer, F.H.; Parker, A.R.; Petluru, P.N.; Jair, K.W.; Chen, S.; Huang, Q.; Chen, X.; Ayala, P.Y.; Shanmugarajah, D.; Kochat, H. Mechanistic study of BNP7787-mediated cisplatin nephroprotection: modulation of human aminopeptidase N (2011), Cancer Chemother. Pharmacol., 67, 381-391.
[Weglarz-Tomczak 2013] Weglarz-Tomczak, E.; Poreba, M.; Byzia, A.; Berlicki, L.; Nocek, B.; Mulligan, R.; Joachimiak, A.; Drag, M.; Mucha, A. An integrated approach to the ligand binding specificity of Neisseria meningitidis M1 alanine aminopeptidase by fluorogenic substrate profiling, inhibitory studies and molecular modeling (2013), Biochimie, 95, 419-428.
[Krishnamoorthy 2013] Krishnamoorthy, M.; Achary, A. Exploration of Sitagliptin as a potential inhibitor for the M1 Alanine aminopeptidase enzyme in Plasmodium falciparum using computational docking (2013), Bioinformation, 9, 293-298.
[Pillay 2013] Pillay, D.; Boulange, A.F.; Coustou, V.; Baltz, T.; Coetzer, T.H. Recombinant expression and biochemical characterisation of two alanyl aminopeptidases of Trypanosoma congolense (2013), Exp. Parasitol., 135, 675-684.
[Shibata 2016] Shibata, M.; Koike, M.; Kusumi, S.; Sato, N.; Uchiyama, Y. A specific tripeptidyl substrate for tripeptidyl peptidase activity is effectively hydrolyzed by alanyl aminopeptidase/aminopeptidase N/CD13 in the rat kidney (2016), Arch. Histol. Cytol., 76, 1-8 .
[Gong 2016] Gong, Q.; Shi, W.; Li, L.; Ma, H. Leucine aminopeptidase may contribute to the intrinsic resistance of cancer cells toward cisplatin as revealed by an ultrasensitive fluorescent probe (2016), Chem. Sci., 7, 788-792 .
[Weglarz-Tomczak 2016] Weglarz-Tomczak, E.; Berlicki, L.; Pawelczak, M.; Nocek, B.; Joachimiak, A.; Mucha, A. A structural insight into the P1S1 binding mode of diaminoethylphosphonic and phosphinic acids, selective inhibitors of alanine aminopeptidases (2016), Eur. J. Med. Chem., 117, 187-196 .